A biochemical reaction

[Equation]
ATP + Long-chain fatty acid + CoA <=> AMP + Diphosphate + Long-chain acyl-CoA

[Compounds]
  ATP (C00002, C10H16N5O13P3)
  CoA (C00010, C21H36N7O16P3S)
  Diphosphate (C00013, H4P2O7)
  AMP (C00020, C10H14N5O7P)
  Long-chain fatty acid (C00638, C3H5O2R)
  Long-chain acyl-CoA (C02843, C23H38N7O17P3S(CH2)2n)

[Substrate-product pairs]
  CoA / Long-chain acyl-CoA (RC00004)

[Pathways]
  Fatty acid biosynthesis (map00061)

The reaction described above: long-chain-fatty-acid:CoA ligase (AMP-forming)
KEGG reaction R00390

[Enzymes]
  long-chain-fatty-acid---CoA ligase (EC 6.2.1.3)

[Orthologs]
  long-chain-fatty-acid---CoA ligase (ACSL, fadD, K01897): human ACSL1, ACSL3, ACSL4, ACSL6, ACSL5; budding yeast FAA2, FAA3, FAA4, FAA1; Arabidopsis LACS2, LACS3, LACS9, LACS8, LACS1, LACS6, AAE16, AT4G11030, AAE15, LACS4, LACS7; E. coli fadD
  long-chain-fatty-acid---CoA ligase (ACSBG, K15013): human ACSBG1, ACSBG2
  long-chain-fatty-acid---CoA ligase (fadD13, K28161)

[Comment]
  general reaction

[Cross-references]
  RHEA: 15424
